# N-WASp homomer (Neural Wiskott-Aldrich syndrome protein, WASL, UniProt O00401)

Organism: Homo sapiens

## Function
Regulates actin polymerization by stimulating the actin-nucleating activity of the Arp2/3 complex. Involved in mitosis and cytokinesis, via its role in the regulation of actin polymerization. Binds to HSF1/HSTF1 and forms a complex on heat shock promoter elements (HSE) that negatively regulates HSP90 expression.